MNXR102143: Octadecenoate transport via proton symport

Reaction: PMF (MNXM01) [side 1] + (9Z)-octadecenoate (MNXM1364393) [side 1] = PMF (MNXM01) [side 2] + (9Z)-octadecenoate (MNXM1364393) [side 2]
Mass and charge balanced. Transport between compartments.
Compounds:
- PMF (MNXM01; mnx:PMF), H, charge 1, SMILES [H+]
- (9Z)-octadecenoate (MNXM1364393; chebi:30823), C18H33O2, charge -1, SMILES CCCCCCCC/C=C\CCCCCCCC(=O)[O-]

The same reaction in each source database:
- BiGG OCDCEAt2pp (Octadecenoate transport via proton symport): H+ [cytosol] + Octadecenoate (n-C18:1) [cytosol] = H+ [periplasm] + Octadecenoate (n-C18:1) [periplasm]
